SPATA31D4 (Homo sapiens): relations recorded in Comparative Toxicogenomics Database

SPATA31D4 is affected by cyclosporin A [PMID 27989131].